Replication forks restart
A Link between Replicative Stress, Lamin Proteins, and Inflammation. Simon Willaume, et al. Genes (Basel). 2021 Apr;12(4):552. PMC8070205, F4

Mechanisms of replication forks restart. During progression, a functional RF might encounter obstacles, which will generate replication stress as a result of, for example, single strand breaks, blocking lesions, or fork arrests (a). This lesion will trigger the slowing of the RF or, in worst case scenario, its stalling and collapse (b). Protection of stalled/collapse fork from nuclease degradation (d), might allow replication to complete by merging with a converging fork (e). Persistent collapse fork will require remodeling and processing to permit the restart of the replication (c). One key step is fork reversal/regression, forming a 4-branch structure commonly called “chicken foot”, which will protect from extensive nuclease degradation (d) but also mediates both DSB-dependent or DSB-free fork restart. Controlled resection of newly synthetized DNA on a reversed fork or stalled fork, and backtracking of the fork, form a 3′-protuding end, which coated with RAD51 can mediate D-loop formation and homology search to initiate a DSB-free HR restart (f). One-ended DSB can arise from encounter of single strand break with the replication machinery, but also from nuclease cleavage of persistent stalled fork or reversed fork (d). Such one-ended DSB are then taken in charge by BIR, a specialized homology-directed repair pathway (f). Other types of lesions, such as blocking lesions, can trigger DNA damage tolerance pathways, which permit the bypass of sources of replication stalling and comprise three main mechanisms (h). Translesion DNA synthesis (TLS) involves specific DNA polymerase able to traverse a blocking lesion. Template switching is the re-annealing of the nascent strand to sequence in the newly synthetized DNA. Repriming consists of reinitializing replication downstream of the blocking lesions (h). Fork restart is schematized by red lines and arrows.

Automatic matches of the figure's words to Homo sapiens gene names (unchecked): ERVK-9, ERVK-11, ERVK-19, HFM1, KCNJ11, FUS
